Escherichia coli Remodels the Chemotaxis Pathway for Swarming
Escherichia coli Remodels the Chemotaxis Pathway for Swarming. Jonathan D. Partridge, et al. mBio. 2019 Mar-Apr;10(2):e00316-19. PMC6426603, F1

The E. coli chemotaxis system and its control of motility. Extracellular ligands (circles) are detected by transmembrane chemoreceptors (MCPs; red) connected to a cytoplasmic kinase (CheA; blue) via a linker (CheW; green). A basal rate of autophosphorylation generates CheA∼P, which transfers its phosphate to two response regulators (CheB and CheY). CheY∼P binds to the flagellar motor, reversing its default counter-clockwise (CCW) rotation to clockwise (CW). CCW states promote runs, while CW states promote tumbles. The phosphatase CheZ dephosphorylates CheY∼P, terminating the tumble response. In the absence of chemoeffector gradients, the cells swim in a random walk of runs and tumbles. Chemoattractant binding represses CheA kinase activity, decreasing tumbling probability and extending runs and allowing cells to move up an attractant gradient. CheB∼P governs the adaptation response that returns the MCPs to their presignaling state by removing methyl groups added to the MCPs by the methyltransferase CheR, so that the MCPs remain responsive to changes in the chemoeffector concentration. MCP methylation controls their kinase on-off states.
